Reaction: NADH + H(+) + (S)-Acetoin = (S,S)-butane-2,3-diol + NAD(+)
Mass and charge balanced.

The same reaction in each source database:
- ModelSEED: NAD + (S,S)-2,3-Butanediol = NADH + H+ + (S)-Acetoin

Names: (S,S)-Butane-2,3-diol:NAD+ oxidoreductase

Source identifiers: ModelSEED rxn02632
MetaNetX MNXR147627
